Caption: Schematic diagram of miR‐200a/BRD4/AR signaling pathway
Paper: MicroRNA‐200a suppresses prostate cancer progression through BRD4/AR signaling pathway. Han Guan, et al. Cancer Med. 2019 Apr;8(4):1474-1485. PMC6488151, F6
Pathway figure: Schematic diagram of miR‐200a/BRD4/AR signaling pathway
